Organism: Arabidopsis thaliana
Source: PlantGSEA

Genes (26):
- AT2G30550 (alpha/beta-Hydrolases superfamily protein)
- DGL (alpha/beta-Hydrolases superfamily protein)
- AT5G19850 (alpha/beta-Hydrolases superfamily protein)
- AT5G38520 (alpha/beta-Hydrolases superfamily protein)
- TLL1 (triacylglycerol lipase-like 1)
- LIP1 (lipoic acid synthase 1)
- AT2G31100 (alpha/beta-Hydrolases superfamily protein)
- AT1G51440 (alpha/beta-Hydrolases superfamily protein)
- AT2G42690 (alpha/beta-Hydrolases superfamily protein)
- AT5G67050 (alpha/beta-Hydrolases superfamily protein)
- AT1G06250 (alpha/beta-Hydrolases superfamily protein)
- AT5G42930 (alpha/beta-Hydrolases superfamily protein)
- PLA-I{beta]2 (alpha/beta-Hydrolases superfamily protein)
- AT5G18640 (alpha/beta-Hydrolases superfamily protein)
- AT1G56630 (alpha/beta-Hydrolases superfamily protein)
- AT5G09430 (alpha/beta-Hydrolases superfamily protein)
- AT4G16070 (lipase class 3 family protein)
- AT4G36530 (alpha/beta-Hydrolases superfamily protein)
- PLA-I{gamma}1 (alpha/beta-Hydrolases superfamily protein)
- AT3G14360 (alpha/beta-Hydrolases superfamily protein)
- AT4G39955 (alpha/beta-Hydrolases superfamily protein)
- DLAH (alpha/beta-Hydrolases superfamily protein)
- SDP1 (Patatin-like phospholipase family protein)
- DSEL (alpha/beta-Hydrolases superfamily protein)
- AT2G31690 (alpha/beta-Hydrolases superfamily protein)
- AT5G18630 (alpha/beta-Hydrolases superfamily protein)

Gene set: TRIACYLGLYCEROL_DEGRADATION
triacylglycerol degradation
Collection: other
